Pathway figure: Metabolic pathways associated with DA
Paper: Immunomodulatory Effects Mediated by Dopamine. Rodrigo Arreola, et al. J Immunol Res. 2016;2016:3160486. PMC5067323, F1
Possible Homo sapiens genes, matched automatically to the figure's text: PAH, DDC, TH, COMT, CYP2D6, MAOA, MAOB, DBH, ALDH2, ALDH3A2

Caption: Metabolic pathways associated with DA. The metabolic pathways branching from the catabolism of L-phenylalanine are shown. (a) The dark blue arrows (over light yellow branches) indicate the DA generation pathway, and the red arrows (over light green branches) represent the noradrenaline and adrenaline pathway. Green arrows (over orange branches) show the alternative synthesis pathways to dopamine. The magenta arrows (over pink branches) show dopamine catabolism; the right side shows the normal pathways converging on HVA; the left side shows the catabolic pathways when dopamine concentrations are high in the cytoplasm. Many enzymes can transform dopamine and metabolites, such as COX enzymes (cyclooxygenases), producing dopaminochrome and dopamine quinone []. Other enzymes can produce sulfur and glucuronide derivatives. (b) The inset shows the most important products (circled with dotted lines) of metabolic pathways associated with DA. The compounds in these pathways are denoted by Kyoto Encyclopedia of Genes and Genomes (KEGG) code (http://www.genome.jp/kegg/). Enzymes with their classification codes (EC, http://www.chem.qmul.ac.uk/iubmb/enzyme/) and UNIPROT gene names are shown in squares.
